# KIP1 E3 ubiquitin ligase complex
Organism: Drosophila melanogaster
Complex Portal accession: CPX-2708
Also called: Kip1 ubiquitination-promoting complex; KPC complex

E3 ubiquitin ligase complex which is found only in males. Highly enriched in testis where it plays a role in sperm storage. Required for the polycystin-2 protein, Amo (Q9VK95), to reach the tip of the sperm tail.

Gene Ontology: ubiquitin ligase complex (GO:0000151); ubiquitin protein ligase activity (GO:0061630); sperm storage (GO:0046693)

Components:
- Kpc2 (UniProt A0A0B4KFW5)
- Kpc1 (UniProt Q9VFC4)

EC: 2.3.2.27
Evidence: biological system reconstruction evidence based on inference from background scientific knowledge used in manual assertion (ECO:0005547); intact:EBI-42491841
References: PMID 33378371